EXO70 (SGD:S000003621)
GO-CAM causal activity model. Organism: Saccharomyces cerevisiae S288C.

Annotated activities:
- EXO70 acts in exocyst localization [PMID 18946089]
- EXO70 acts in Rho protein signal transduction [PMID 19955214]
- CPX-1890 acts occurs in plasma membrane [PMID 38198574]
- CPX-1890 acts occurs in Golgi-associated vesicle [PMID 38198574]
- EXO70 acts in exocytosis [PMID 15583030]
- EXO70 acts in Golgi to plasma membrane transport [PMID 17339375]
- EXO70 acts in exocyst assembly [PMID 15583030]
- EXO70 has phosphatidylinositol-4,5-bisphosphate binding [PMID 17717527]
- EXO70 has small GTPase binding; input CDC42 [PMID 19955214]
- EXO70 has small GTPase binding; input RHO3 [PMID 19955214]
- EXO70 has small GTPase binding [PMID 10588647]
- EXO70 has small GTPase binding; input RHO4 [PMID 19955214]
Other statements:
- EXO70 (located in cellular bud neck) [PMID 22842922]
- EXO70 (located in cellular bud tip) [PMID 10207081]
- EXO70 (located in cytoplasm) [PMID 22842922]
- EXO70 (located in incipient cellular bud site) [PMID 18195105]
- EXO70 (located in mating projection tip) [PMID 19053807]
- EXO70 (located in plasma membrane) [PMID 17717527]
- EXO70 (located in prospore membrane) [PMID 24390141]
- EXO70 (part of exocyst) [PMID 8978675]